Ancitabine hydrochloride (JAN)
KEGG drug D01651

Properties:
  Formula: C9H11N3O4. HCl
  Exact mass: 261.0516
  Mol weight: 261.66

Efficacy:
  Antineoplastic, Antimetabolite

Targets:
  DNA polymerase

Class:
  Antineoplastic
  DG02018  Antimetabolite
  DG01958  Nucleic acid derivative, antineoplastic
  DG01439  Arabinofuranosyl type antineoplastic

Classification:
  Drug groups > Antineoplastic > DG02018  Antimetabolite > DG01958  Nucleic acid derivative, antineoplastic > DG01439  Arabinofuranosyl type antineoplastic

Comment:
  Same as: C13112

Cross-references:
  CAS: 10212-25-6
  PubChem: 7848714
  ChEBI: 74843
  LigandBox: D01651
  J-GLOBAL: J268.819K
